calfactant
Homo sapiens, Comparative Toxicogenomics Database, MeSH C117342

Calfactant results in increased expression of mRNA:
- IL6, IL6ST (PMID 26589480)

Interactions in context:
- [Nanotubes, Carbon co-treated with calfactant] results in decreased expression of ABRACL protein (PMID 23026733)
- [Nanotubes, Carbon co-treated with calfactant] results in decreased expression of ADGRB1 protein (PMID 23026733)
- [Nanotubes, Carbon co-treated with calfactant] results in increased expression of ALDH1A3 protein (PMID 23026733)
- [Nanotubes, Carbon co-treated with calfactant] results in increased expression of ARHGAP33 protein (PMID 23026733)
- [Nanotubes, Carbon co-treated with calfactant] results in increased expression of CCL2 mRNA (PMID 23026733)
- [Nanotubes, Carbon co-treated with calfactant] results in increased expression of CCL2 protein (PMID 23026733)
- [Nanotubes, Carbon co-treated with calfactant] results in increased expression of COL20A1 protein (PMID 23026733)
- [Nanotubes, Carbon co-treated with calfactant] results in increased expression of CORO1B protein (PMID 23026733)
- [Nanotubes, Carbon co-treated with calfactant] results in increased expression of CRTAP protein (PMID 23026733)
- [Nanotubes, Carbon co-treated with calfactant] results in increased expression of CXCL8 mRNA (PMID 23026733)
- [Nanotubes, Carbon co-treated with calfactant] results in increased expression of ENAH protein (PMID 23026733)
- [Nanotubes, Carbon co-treated with calfactant] results in increased expression of EPPK1 protein (PMID 23026733)
- [Nanotubes, Carbon co-treated with calfactant] results in decreased expression of FSIP2 protein (PMID 23026733)
- [Nanotubes, Carbon co-treated with calfactant] results in increased expression of G3BP1 protein (PMID 23026733)
- [Nanotubes, Carbon co-treated with calfactant] results in increased expression of GLIPR2 protein (PMID 23026733)
- [Nanotubes, Carbon co-treated with calfactant] results in decreased expression of GSN protein (PMID 23026733)
- [Nanotubes, Carbon co-treated with calfactant] results in increased expression of HARS1 protein (PMID 23026733)
- [Nanotubes, Carbon co-treated with calfactant] results in increased expression of HSPA6 protein (PMID 23026733)
- [Nanotubes, Carbon co-treated with calfactant] results in increased expression of IBTK protein (PMID 23026733)
- [Nanotubes, Carbon co-treated with calfactant] results in increased expression of ICAM1 mRNA (PMID 23026733)
- Nanotubes, Carbon inhibits the reaction [calfactant results in increased expression of IL6 mRNA] (PMID 26589480)
- [Nanotubes, Carbon co-treated with calfactant] results in increased expression of KHDRBS1 protein (PMID 23026733)
- [Nanotubes, Carbon co-treated with calfactant] results in decreased expression of LASP1 protein (PMID 23026733)
- [Nanotubes, Carbon co-treated with calfactant] results in decreased expression of LONP1 protein (PMID 23026733)
- [Nanotubes, Carbon co-treated with calfactant] results in decreased expression of MAP3K4 protein (PMID 23026733)
- [Nanotubes, Carbon co-treated with calfactant] results in increased expression of MTSS1 protein (PMID 23026733)
- [Nanotubes, Carbon co-treated with calfactant] results in decreased expression of MYG1 protein (PMID 23026733)
- [Nanotubes, Carbon co-treated with calfactant] results in decreased expression of MYH7B protein (PMID 23026733)
- [Nanotubes, Carbon co-treated with calfactant] results in increased expression of OLA1 protein (PMID 23026733)
- [Nanotubes, Carbon co-treated with calfactant] results in increased expression of PICALM protein (PMID 23026733)
- [Nanotubes, Carbon co-treated with calfactant] results in decreased expression of PLEKHG5 protein (PMID 23026733)
- [Nanotubes, Carbon co-treated with calfactant] results in increased expression of PPP1CC protein (PMID 23026733)
- [Nanotubes, Carbon co-treated with calfactant] results in increased expression of RHOG protein (PMID 23026733)
- [Nanotubes, Carbon co-treated with calfactant] results in increased expression of RPL17 protein (PMID 23026733)
- [Nanotubes, Carbon co-treated with calfactant] results in decreased expression of RPL21 protein (PMID 23026733)
- [Nanotubes, Carbon co-treated with calfactant] results in increased expression of RPL26L1 protein (PMID 23026733)
- [Nanotubes, Carbon co-treated with calfactant] results in increased expression of RPS27 protein (PMID 23026733)
- [Nanotubes, Carbon co-treated with calfactant] results in decreased expression of RSU1 protein (PMID 23026733)
- [Nanotubes, Carbon co-treated with calfactant] results in increased expression of SELE mRNA (PMID 23026733)
- calfactant inhibits the reaction [Bleomycin promotes the reaction [[SFTPA1 protein binds to SFTPA2 protein] which results in increased expression of TNF protein]] (PMID 14617519)
- calfactant inhibits the reaction [[SFTPA1 protein binds to SFTPA2 protein] which results in increased expression of TNF protein] (PMID 14617519)
- [Nanotubes, Carbon co-treated with calfactant] results in decreased expression of SFXN1 protein (PMID 23026733)
- [Nanotubes, Carbon co-treated with calfactant] results in decreased expression of SRI protein (PMID 23026733)
- [Nanotubes, Carbon co-treated with calfactant] results in increased expression of SRPRB protein (PMID 23026733)
- [Nanotubes, Carbon co-treated with calfactant] results in decreased expression of STK10 protein (PMID 23026733)
- [Nanotubes, Carbon co-treated with calfactant] results in increased expression of SUMF2 protein (PMID 23026733)
- [Nanotubes, Carbon co-treated with calfactant] results in increased expression of UBA3 protein (PMID 23026733)
- [Nanotubes, Carbon co-treated with calfactant] results in decreased expression of VARS1 protein (PMID 23026733)
- [Nanotubes, Carbon co-treated with calfactant] results in increased expression of WDFY3 protein (PMID 23026733)
- [Nanotubes, Carbon co-treated with calfactant] results in increased expression of YWHAQ protein (PMID 23026733)
